Automatic matches of the figure's words to Homo sapiens gene names (unchecked): ACTC1, ACTB, RHOA, SLC2A4RG, ACTG2, ACTA2, PTK2, ACTA1, GDF15, ACTG1

Caption: Proposed model for macrophage inhibitory cytokine-1 (MIC-1)-mediated signaling events that promote actin cytoskeleton rearrangement. Including integrins, FAK transduces stimuli from a variety of cell-surface-associated receptors like growth factor receptors and G-protein-linked receptors. But, due to a lack of clear knowledge regarding the MIC-1 receptor, how MIC-1 activates FAK is yet to be elucidated. However, MIC-1-mediated phosphorylation of FAK may promote phosphorylation of the RhoA-specific GDP/GTP exchange factor (RhoA-GEF), and thus, enhance activation of RhoA. It is also possible that MIC-1 may activate RhoA-GEF through an unknown mechanism, which further produces more RhoA-GTP. Later, activated RhoA may enhance phosphorylation of FAK. In this way, a positive feedback loop may regulate the activation of both FAK and RhoA, which regulate actin reorganization and cell motility. Mechanisms that are not fully elucidated are indicated by dotted arrows or question marks.
Paper: Overexpression of macrophage inhibitory cytokine-1 induces metastasis of human prostate cancer cells through the FAK–RhoA signaling pathway. S Senapati, et al. Oncogene. ;29(9):1293-1302. PMC2896817, Figure 5
Pathway figure: Proposed model for macrophage inhibitory cytokine-1 (MIC-1)-mediated signaling events that promote actin cytoskeleton rearrangement
